Glutathione biosynthesis in Xylella fastidiosa (strain 9a5c)

Class: Sulfur metabolism

Sub-pathway: glutathione from L-cysteine and L-glutamate
Step 2 of 2: Glutathione synthetase, gene gshB (XF_1956), UniProt Q9PC29, EC 6.3.2.3
  gamma-L-glutamyl-L-cysteine + glycine + ATP = glutathione + ADP + phosphate + H(+) [RHEA:13557]
  Cofactors: Mg(2+), Mn(2+)
  Evidence for the pathway: by sequence model
